7 reactions in ModelSEED biochemistry, ordered through shared intermediates.

1. urea-1-carboxylate amidohydrolase (rxn00002): H2O + 3 H+ + Allophanate => 2 CO2 + 2 NH3. EC 3.5.1.54
2. 4-(Ethylamino)-2-hydroxy-6-(isopropylamino)-1,3,5-triazine ethylaminohydrolase (rxn03845): Ethylamine + N-Isopropylammelide => H2O + H+ + Hydroxyatrazine. EC 3.5.4.43, 3.5.99.3
3. N-Isopropylammelide isopropylaminohydrolase (rxn03846): H2O + H+ + N-Isopropylammelide <=> Cyanuric acid + 2-Propanamine. EC 3.5.4.42, 3.5.99.4
4. cyanuric acid amidohydrolase (rxn05057): H2O + Cyanuric acid => CO2 + Biuret. EC 3.5.2.15
5. biuret amidohydrolase (rxn03849): NH3 + Allophanate => H2O + Biuret. EC 3.5.1.84
6. Atrazine chlorohydrolase (rxn06933): H2O + Atrazine <=> H+ + Cl- + Hydroxyatrazine. EC 3.8.1.8
7. unnamed reaction (rxn42106): H2O + Atrazine => H+ + Cl-. EC 3.8.1.8

These steps belong to the MetaCyc pathway superpathway of atrazine degradation.
Classes: Atrazine Degradation; s-Triazine Degredation; Aromatic Compound Degradation; Degradation/Utilization/Assimilation
Contains: atrazine degradation I (aerobic); cyanurate degradation